methyl-accepting chemotaxis protein II, aspartate sensor receptor
KEGG ortholog K05875
Symbol: tar

Pathways
Two-component system (map02020)
Bacterial chemotaxis (map02030)

Functional classification
KEGG Orthology (KO) > Brite Hierarchies > Protein families: signaling and cellular processes > Bacterial motility proteins
Bacterial motility proteins > Flagellar system > Chemotaxis proteins > MCPs

Genes in model organisms
Escherichia coli K-12 MG1655: tar

Cross-references
COG: COG0840

References
Krikos A et al. Sensory transducers of E. coli are composed of discrete structural and functional domains. Cell 33:615-22 (1983) PMID:6305515
